LRP2 mutation
KEGG variant 4036v1, Homo sapiens
Type: Loss of function
Gene: LRP2  LDL receptor related protein 2

[Variations]
  mutations; OmimVar: 600073

[Networks]
  HH signaling (nt06501)

[Diseases]
  Donnai-Barrow syndrome (H00886)

[References]
  Sasai N et al. Hedgehog Signal and Genetic Disorders. Front Genet 10:1103 (2019) PMID:31781166
